Curated chemical-gene interactions, Comparative Toxicogenomics Database
Organism: Homo sapiens

Interactions in context:
- CYP2B6 gene SNP affects the export of the compound (PMID 19076156)
- CYP2B6 protein affects the susceptibility to the compound (PMID 19076156)
- CYP3A4 gene SNP affects the export of the compound (PMID 19076156)
- CYP3A4 protein affects the susceptibility to the compound (PMID 19076156)
- CYP3A5 gene SNP affects the export of the compound (PMID 19076156)
- CYP3A5 protein affects the susceptibility to the compound (PMID 19076156)
- GSTA1 gene SNP affects the export of the compound (PMID 19076156)
- GSTA1 protein affects the susceptibility to the compound (PMID 19076156)
- GSTP1 gene SNP affects the export of the compound (PMID 19076156)
- GSTP1 protein affects the susceptibility to the compound (PMID 19076156)

Compound: Triethylenephosphoramide (MeSH D013721)
